Curated chemical-gene interactions, Comparative Toxicogenomics Database
Organism: Mus musculus

The compound results in increased expression of mRNA:
- Ca13, Ccnb1, Chek1, Fosl1, Hells, Il1rl1, Junb, Mcm3, Orm1, Orm2, Phex, Pik3r5, Prl2c3, Rad21, Rad51ap1, Rif1, Scarb1, Slc2a1, Stmn1, Tfrc (PMID 19000923)
- Hspa1a, Hspa1b (PMID 12085988)
- Il10, Tnf (PMID 24284788)
- Aqp7 (PMID 37797845)
- Hmox1 (PMID 7538129)
- Jun (PMID 11306679)
- Mt1 (PMID 11551972)
- Mt2 (PMID 17637929)

The compound results in increased expression of protein:
- Adgre1, Csf2, Il1a, Il1b, Il3 (PMID 18509044)
- Mt1, Mt2 (PMID 15288509)
- Parp1 (PMID 22253048)

The compound results in increased activity of protein:
- Map2k4, Map3k1, Mapk1 (PMID 11306679)
- Parp1 (PMID 18509044)

The compound results in increased phosphorylation of protein:
- Akt1, Insr (PMID 11340092)

The compound results in decreased expression of mRNA:
- Aqp9 (PMID 37797845)
- Il12b (PMID 24284788)

The compound results in decreased expression of protein:
- Cd86 (PMID 24284788)
- Mt1 (PMID 17910954)

The compound binds to protein:
- Mt1, Mt2 (PMID 16987576)

The compound results in decreased activity of protein:
- Cacna1h (PMID 34286406)

The compound results in increased stability of mRNA:
- Cyp1a1 (PMID 19896525)

The compound results in increased stability of protein:
- Cyp1a1 (PMID 19896525)

The compound affects the folding of protein:
- Keap1 (PMID 30261176)

The compound affects the localization of protein:
- Mtf1 (PMID 11551972)

Interactions in context:
- the compound inhibits the reaction [Doxorubicin results in increased expression of ABCB1 mRNA] (PMID 19714248)
- [sodium arsenite co-treated with the compound] results in increased expression of ABCC1 mRNA (PMID 37797845)
- [the compound results in increased abundance of Zinc] which results in increased expression of ACTB mRNA (PMID 31588059)
- NCF1 gene mutant form inhibits the reaction [the compound results in increased expression of ADGRE1 protein] (PMID 18509044)
- N-(oxo-5,6-dihydrophenanthridin-2-yl)-N,N-dimethylacetamide hydrochloride inhibits the reaction [the compound results in increased expression of ADGRE1 protein] (PMID 18509044)
- PARP1 gene mutant form inhibits the reaction [the compound results in increased expression of ADGRE1 protein] (PMID 18509044)
- Wortmannin inhibits the reaction [the compound results in increased phosphorylation of AKT1 protein] (PMID 11340092)
- the compound inhibits the reaction [Mercuric Chloride results in decreased activity of ALAD protein] (PMID 14615064)
- [the compound inhibits the reaction [Mercuric Chloride results in decreased activity of ALAD protein]] which affects the abundance of Mercury (PMID 14615064)
- [the compound deficiency co-treated with N,N,N',N'-tetrakis(2-pyridylmethyl)ethylenediamine] results in decreased expression of ALPL mRNA (PMID 19913120)
- [[cupric chloride results in increased abundance of Copper] co-treated with [the compound results in increased abundance of Zinc]] results in increased phosphorylation of ATF2 protein (PMID 30768131)
- pyrazolanthrone inhibits the reaction [[[cupric chloride results in increased abundance of Copper] co-treated with [the compound results in increased abundance of Zinc]] results in increased phosphorylation of ATF2 protein] (PMID 30768131)
- the compound promotes the reaction [Doxorubicin results in increased expression of BAX mRNA] (PMID 19714248)
- the compound promotes the reaction [Doxorubicin results in increased expression of BBC3 mRNA] (PMID 19714248)
- the compound inhibits the reaction [Doxorubicin results in increased expression of BCL2 mRNA] (PMID 19714248)
- [the compound co-treated with N,N,N',N'-tetrakis(2-pyridylmethyl)ethylenediamine] results in increased expression of BGLAP mRNA (PMID 19913120)
- [the compound deficiency co-treated with N,N,N',N'-tetrakis(2-pyridylmethyl)ethylenediamine] results in decreased expression of BGLAP mRNA (PMID 19913120)
- the compound inhibits the reaction [Vincristine results in increased expression of CACNA1H protein] (PMID 34286406)
- the compound affects the reaction [Cadmium Chloride results in increased expression of CCNG1 mRNA] (PMID 16842966)
- [the compound deficiency co-treated with N,N,N',N'-tetrakis(2-pyridylmethyl)ethylenediamine] results in decreased expression of COL1A1 mRNA (PMID 19913120)
- NCF1 gene mutant form inhibits the reaction [the compound results in increased expression of CSF2 protein] (PMID 18509044)
- N-(oxo-5,6-dihydrophenanthridin-2-yl)-N,N-dimethylacetamide hydrochloride inhibits the reaction [the compound results in increased expression of CSF2 protein] (PMID 18509044)
- PARP1 gene mutant form inhibits the reaction [the compound results in increased expression of CSF2 protein] (PMID 18509044)
- the compound inhibits the reaction [1,10-phenanthroline inhibits the reaction [Benzo(a)pyrene results in increased expression of CYP1A1 protein]] (PMID 19896525)
- [the compound results in increased abundance of Zinc] which results in decreased expression of DLL4 mRNA (PMID 31588059)
- the compound inhibits the reaction [Vincristine results in increased expression of GJA1 protein] (PMID 34286406)
- [the compound results in increased abundance of Zinc] which results in increased activity of GPT protein (PMID 36450499)
- [the compound results in increased abundance of Zinc] which results in decreased expression of HDAC1 mRNA (PMID 31588059)
- [Doxorubicin co-treated with the compound] results in decreased expression of HIF1A mRNA (PMID 19714248)
- [Doxorubicin co-treated with the compound] results in increased expression of HIPK2 mRNA (PMID 19714248)
- HMOX1 enhancer affects the reaction [the compound results in increased expression of HMOX1 mRNA] (PMID 7538129, 7538129)
- the compound inhibits the reaction [[IFNG protein co-treated with Lipopolysaccharides] promotes the reaction [NOS2 protein results in increased chemical synthesis of Nitric Oxide]] (PMID 8975779)
- [the compound results in increased abundance of Zinc] which results in decreased expression of IFNG mRNA (PMID 31588059)
- NCF1 gene mutant form inhibits the reaction [the compound results in increased expression of IL1A protein] (PMID 18509044)
- N-(oxo-5,6-dihydrophenanthridin-2-yl)-N,N-dimethylacetamide hydrochloride inhibits the reaction [the compound results in increased expression of IL1A protein] (PMID 18509044)
- PARP1 gene mutant form inhibits the reaction [the compound results in increased expression of IL1A protein] (PMID 18509044)
- NCF1 gene mutant form inhibits the reaction [the compound results in increased expression of IL1B protein] (PMID 18509044)
- N-(oxo-5,6-dihydrophenanthridin-2-yl)-N,N-dimethylacetamide hydrochloride inhibits the reaction [the compound results in increased expression of IL1B protein] (PMID 18509044)
- PARP1 gene mutant form inhibits the reaction [the compound results in increased expression of IL1B protein] (PMID 18509044)
- the compound inhibits the reaction [N,N,N',N'-tetrakis(2-pyridylmethyl)ethylenediamine inhibits the reaction [[Lipopolysaccharides co-treated with Adenosine Triphosphate] results in increased secretion of IL1B protein]] (PMID 19130485)
- NCF1 gene mutant form inhibits the reaction [the compound results in increased expression of IL3 protein] (PMID 18509044)
- N-(oxo-5,6-dihydrophenanthridin-2-yl)-N,N-dimethylacetamide hydrochloride inhibits the reaction [the compound results in increased expression of IL3 protein] (PMID 18509044)
- PARP1 gene mutant form inhibits the reaction [the compound results in increased expression of IL3 protein] (PMID 18509044)
- Acetylcysteine inhibits the reaction [the compound results in increased expression of JUN mRNA] (PMID 11306679)
- [[cupric chloride results in increased abundance of Copper] co-treated with [the compound results in increased abundance of Zinc]] results in increased phosphorylation of JUN protein (PMID 30768131)
- pyrazolanthrone inhibits the reaction [[[cupric chloride results in increased abundance of Copper] co-treated with [the compound results in increased abundance of Zinc]] results in increased phosphorylation of JUN protein] (PMID 30768131)
- the compound promotes the reaction [KEAP1 protein binds to KEAP1 protein] (PMID 30261176)
- [the compound results in increased abundance of Zinc] which results in increased expression of MAML1 mRNA (PMID 31588059)
- 2-(4-morpholinyl)-8-phenyl-4H-1-benzopyran-4-one inhibits the reaction [the compound results in increased activity of MAP3K1 protein] (PMID 11306679)
- PIK3CG protein affects the reaction [the compound results in increased activity of MAP3K1 protein] (PMID 11306679)
- 2-(4-morpholinyl)-8-phenyl-4H-1-benzopyran-4-one inhibits the reaction [the compound results in increased activity of MAPK8 protein] (PMID 11306679)
- Acetylcysteine inhibits the reaction [the compound results in increased activity of MAPK8 protein] (PMID 11306679)
- [[cupric chloride results in increased abundance of Copper] co-treated with [the compound results in increased abundance of Zinc]] results in increased phosphorylation of MAPK8 protein (PMID 30768131)
- PIK3CG protein affects the reaction [the compound results in increased activity of MAPK8 protein] (PMID 11306679)
- pyrazolanthrone inhibits the reaction [[[cupric chloride results in increased abundance of Copper] co-treated with [the compound results in increased abundance of Zinc]] results in increased phosphorylation of MAPK8 protein] (PMID 30768131)
- RAC1 protein affects the reaction [the compound results in increased activity of MAPK8 protein] (PMID 11306679)
- the compound inhibits the reaction [Acetaminophen results in increased phosphorylation of MAPK8 protein] (PMID 20423716)
- the compound results in increased phosphorylation of and results in increased activity of MAPK8 protein (PMID 11306679)
- the compound inhibits the reaction [Acetaminophen results in increased phosphorylation of MAPK9 protein] (PMID 20423716)
- 1,2-bis(2-aminophenoxy)ethane N,N,N',N'-tetraacetic acid acetoxymethyl ester inhibits the reaction [the compound results in increased expression of MT1 mRNA] (PMID 11551972)
- 1-(5-Isoquinolinesulfonyl)-2-Methylpiperazine inhibits the reaction [the compound results in increased expression of MT1 mRNA] (PMID 11551972)
- 2-(4-morpholinyl)-8-phenyl-4H-1-benzopyran-4-one inhibits the reaction [the compound results in increased expression of MT1 mRNA] (PMID 11551972)
- bisindolylmaleimide I inhibits the reaction [the compound results in increased expression of MT1 mRNA] (PMID 11551972)
- Dicumarol inhibits the reaction [the compound results in increased expression of MT1 mRNA] (PMID 11551972)
- Edetic Acid inhibits the reaction [the compound promotes the reaction [2-tert-butylhydroquinone results in increased expression of MT1 mRNA]] (PMID 14998373)
- Genistein inhibits the reaction [the compound results in increased expression of MT1 mRNA] (PMID 11551972)
- MT1 affects the susceptibility to the compound (PMID 19835899)
- Ro 31-8220 inhibits the reaction [the compound results in increased expression of MT1 mRNA] (PMID 11551972)
- Sodium Selenite inhibits the reaction [the compound results in increased expression of MT1 mRNA] (PMID 11551972)
- Wortmannin inhibits the reaction [the compound results in increased expression of MT1 mRNA] (PMID 11551972)
- the compound promotes the reaction [2-tert-butylhydroquinone results in increased expression of MT1 mRNA] (PMID 14998373)
- MT2 affects the susceptibility to the compound (PMID 19835899)
- the compound promotes the reaction [Cadmium Chloride results in increased expression of MT2 mRNA] (PMID 16842966)
- the compound results in increased phosphorylation of and results in increased activity of MTF1 protein (PMID 11551972)
- NCF1 gene mutant form inhibits the reaction [the compound results in increased activity of PARP1 protein] (PMID 18509044)
- NCF1 results in increased susceptibility to the compound (PMID 18509044)
- [NFE2L2 affects the susceptibility to sulforaphane] which affects the susceptibility to the compound (PMID 19303893)
- [the compound results in increased abundance of Zinc] which results in increased expression of NMNAT1 mRNA (PMID 31588059)
- [the compound results in increased abundance of Zinc] which results in increased expression of NTN3 mRNA (PMID 31588059)
- [the compound results in increased abundance of Zinc] which results in increased expression of OLFR908 mRNA (PMID 31588059)
- [the compound results in increased abundance of Zinc] which results in increased expression of OR10Q12 mRNA (PMID 31588059)
- [the compound results in increased abundance of Zinc] which results in increased expression of OR13A22 mRNA (PMID 31588059)
- [the compound results in increased abundance of Zinc] which results in decreased expression of OR13A28 mRNA (PMID 31588059)
- [the compound results in increased abundance of Zinc] which results in increased expression of OR1E33 mRNA (PMID 31588059)
- [the compound results in increased abundance of Zinc] which results in increased expression of OR2AG2 mRNA (PMID 31588059)
- [the compound results in increased abundance of Zinc] which results in decreased expression of OR2H2C mRNA (PMID 31588059)
- [the compound results in increased abundance of Zinc] which results in decreased expression of OR3A1B mRNA (PMID 31588059)
- [the compound results in increased abundance of Zinc] which results in decreased expression of OR4C104 mRNA (PMID 31588059)
- [the compound results in increased abundance of Zinc] which results in decreased expression of OR4C12 mRNA (PMID 31588059)
- [the compound results in increased abundance of Zinc] which results in increased expression of OR4F62 mRNA (PMID 31588059)
- [the compound results in increased abundance of Zinc] which results in increased expression of OR51R1 mRNA (PMID 31588059)
- [the compound results in increased abundance of Zinc] which results in decreased expression of OR5P60 mRNA (PMID 31588059)
- [the compound results in increased abundance of Zinc] which results in decreased expression of OR5W10 mRNA (PMID 31588059)
- [the compound results in increased abundance of Zinc] which results in decreased expression of OR5W22 mRNA (PMID 31588059)
- [the compound results in increased abundance of Zinc] which results in increased expression of OR6C215 mRNA (PMID 31588059)
- [the compound results in increased abundance of Zinc] which results in increased expression of OR6C219 mRNA (PMID 31588059)
- [the compound results in increased abundance of Zinc] which results in increased expression of OR6Z1 mRNA (PMID 31588059)
- [the compound results in increased abundance of Zinc] which results in increased expression of OR8B39 mRNA (PMID 31588059)
- [the compound results in increased abundance of Zinc] which results in increased expression of OR8B44 mRNA (PMID 31588059)
- [the compound results in increased abundance of Zinc] which results in increased expression of OR8C15 mRNA (PMID 31588059)
- [the compound results in increased abundance of Zinc] which results in increased expression of OR9S23 mRNA (PMID 31588059)
- 1,2-bis(2-aminophenoxy)ethane N,N,N',N'-tetraacetic acid acetoxymethyl ester inhibits the reaction [the compound results in increased expression of PARP1 protein] (PMID 22253048)
- acetovanillone inhibits the reaction [the compound results in increased activity of PARP1 protein] (PMID 18509044)
- Cibacron Blue F 3GA inhibits the reaction [the compound results in increased expression of PARP1 protein] (PMID 22253048)
- coomassie Brilliant Blue inhibits the reaction [the compound results in increased expression of PARP1 protein] (PMID 22253048)
- N,N,N',N'-tetrakis(2-pyridylmethyl)ethylenediamine inhibits the reaction [the compound results in increased expression of PARP1 protein] (PMID 22253048)
- N-(oxo-5,6-dihydrophenanthridin-2-yl)-N,N-dimethylacetamide hydrochloride inhibits the reaction [the compound results in increased activity of PARP1 protein] (PMID 18509044)
- PARP1 results in increased susceptibility to the compound (PMID 18509044)
- periodate-oxidized adenosine 5'-triphosphate inhibits the reaction [the compound results in increased expression of PARP1 protein] (PMID 22253048)
- pyridoxal phosphate-6-azophenyl-2',4'-disulfonic acid inhibits the reaction [the compound results in increased expression of PARP1 protein] (PMID 22253048)
- the compound promotes the reaction [Cadmium Chloride results in increased expression of PDAP1 mRNA] (PMID 16842966)
- the compound affects the reaction [Cadmium Chloride results in decreased expression of PRL8A2 mRNA] (PMID 16842966)
- [the compound deficiency co-treated with N,N,N',N'-tetrakis(2-pyridylmethyl)ethylenediamine] results in decreased expression of PTH1R mRNA (PMID 19913120)
- [the compound co-treated with N,N,N',N'-tetrakis(2-pyridylmethyl)ethylenediamine] results in increased expression of RUNX2 protein (PMID 19913120)
- [the compound deficiency co-treated with N,N,N',N'-tetrakis(2-pyridylmethyl)ethylenediamine] results in decreased expression of RUNX2 mRNA (PMID 19913120)
- [the compound deficiency co-treated with N,N,N',N'-tetrakis(2-pyridylmethyl)ethylenediamine] results in decreased expression of RUNX2 protein (PMID 19913120)
- [the compound results in increased abundance of Zinc] which results in increased expression of SALL1 mRNA (PMID 31588059)
- [Kainic Acid co-treated with the compound] results in decreased expression of SLC1A2 protein (PMID 19061913)
- [sodium arsenite co-treated with the compound] affects the expression of and affects the localization of SLC39A10 mRNA (PMID 37797845)
- [sodium arsenite co-treated with the compound] affects the expression of and affects the localization of SLC39A14 mRNA (PMID 37797845)
- the compound inhibits the reaction [Cadmium Chloride inhibits the reaction [SP1 protein binds to and affects the expression of SLC5A1 promoter]] (PMID 20060848)
- the compound inhibits the reaction [Cadmium Chloride results in decreased expression of SLC5A1 mRNA] (PMID 20060848)
- the compound inhibits the reaction [Cadmium Chloride inhibits the reaction [SP110 protein binds to and affects the expression of SLC5A2 promoter]] (PMID 20060848)
- the compound inhibits the reaction [Cadmium Chloride results in decreased expression of SLC5A2 mRNA] (PMID 20060848)
- [the compound co-treated with N,N,N',N'-tetrakis(2-pyridylmethyl)ethylenediamine] results in increased expression of SPP1 mRNA (PMID 19913120)
- [the compound deficiency co-treated with N,N,N',N'-tetrakis(2-pyridylmethyl)ethylenediamine] results in decreased expression of SPP1 mRNA (PMID 19913120)
- the compound promotes the reaction [Calcitriol results in increased activity of SPP1 promoter] (PMID 10777672)
- [the compound results in increased abundance of Zinc] which results in increased expression of TNFSF14 mRNA (PMID 31588059)
- [the compound results in increased abundance of Zinc] inhibits the reaction [Hydrocortisone results in increased expression of TSC22D3 mRNA] (PMID 29957541)
- [the compound results in increased abundance of Zinc] which results in increased expression of TTR mRNA (PMID 31588059)
- the compound inhibits the reaction [Doxorubicin results in increased expression of VEGFA mRNA] (PMID 19714248)

Effects on cell and tissue processes:
- the compound inhibits the reaction [Cyclophosphamide results in increased behavioral response to chemical pain], in Urinary Bladder (PMID 29129814)
- the compound inhibits the reaction [[Vincristine results in increased positive regulation of protein serine/threonine kinase activity] which results in increased calmodulin-dependent protein kinase activity], in Astrocytes, Cells, Cultured (PMID 34286406)
- [the compound results in increased abundance of Zinc] which results in increased L-aspartate:2-oxoglutarate aminotransferase activity, in Plasma (PMID 36450499)
- the compound inhibits the reaction [[HTT gene mutant form results in increased susceptibility to Cadmium Chloride] which results in increased negative regulation of cell population proliferation], in Corpus Striatum, Neurons, Cell Line (PMID 30399392)
- the compound results in increased neuron death, in Cerebellum, Neurons, Cells, Cultured (PMID 27722792)
- [[cupric chloride results in increased abundance of Copper] co-treated with [the compound results in increased abundance of Zinc]] results in increased positive regulation of JNK cascade, in Hypothalamus, Neurons, Cell Line (PMID 30768131)
- pyrazolanthrone inhibits the reaction [[[cupric chloride results in increased abundance of Copper] co-treated with [the compound results in increased abundance of Zinc]] results in increased positive regulation of JNK cascade], in Hypothalamus, Neurons, Cell Line (PMID 30768131)
- [[cupric chloride results in increased abundance of Copper] co-treated with [the compound results in increased abundance of Zinc]] results in increased positive regulation of neuron apoptotic process, in Hypothalamus, Neurons, Cell Line (PMID 30768131)
- pyrazolanthrone inhibits the reaction [[[cupric chloride results in increased abundance of Copper] co-treated with [the compound results in increased abundance of Zinc]] results in increased positive regulation of neuron apoptotic process], in Hypothalamus, Neurons, Cell Line (PMID 30768131)
- Dithiothreitol inhibits the reaction [the compound results in increased positive regulation of protein homooligomerization], in Cell-Free System (PMID 29298433)
- N,N,N',N'-tetrakis(2-pyridylmethyl)ethylenediamine inhibits the reaction [the compound results in increased positive regulation of protein homooligomerization], in Cell-Free System (PMID 29298433)
- [Polyethylene Glycols co-treated with the compound] results in increased positive regulation of protein homooligomerization, in Cell-Free System (PMID 29298433)
- the compound results in increased positive regulation of protein homooligomerization, in Cell-Free System (PMID 29298433)
- the compound inhibits the reaction [Vincristine results in increased positive regulation of protein serine/threonine kinase activity], in Astrocytes, Cells, Cultured (PMID 34286406)
- the compound inhibits the reaction [Cyclophosphamide results in increased sensory perception of pain], in Urinary Bladder (PMID 29129814)

Compound: zinc chloride (MeSH C016837)
